brucine
Mus musculus, Comparative Toxicogenomics Database, MeSH C083806

Brucine results in decreased expression of mRNA:
- Ctsd, Fn1, Lox, Mmp2 (PMID 23933019)

Brucine results in decreased expression of protein:
- Ctsd, Fn1, Lox, Mmp2 (PMID 23933019)

Brucine results in increased expression of protein:
- Bax, Casp3 (PMID 21684292)
- Gpt (PMID 31284022)

Brucine results in decreased secretion of protein:
- Tnf (PMID 21684292)

Interactions in context:
- CYP3A11 protein results in increased metabolism of brucine (PMID 31284022)
- NPAS2 protein affects the metabolism of and affects the susceptibility to brucine (PMID 31284022)
- SOA gene polymorphism affects the susceptibility to brucine (PMID 9402622)

Effects on cell and tissue processes:
- [NPAS2 protein affects the susceptibility to brucine] which affects lymphocyte migration, in Liver (PMID 31284022)
- [NPAS2 protein affects the susceptibility to brucine] which affects necrotic cell death, in Liver (PMID 31284022)
- brucine affects negative regulation of cellular response to hypoxia (PMID 23933019)
